Caption: Cys, cysteine; E4P, erythrose-4-phosphate; Glu, glucose; His, histidine; PEP, phosphoenolpyruvate; Trp, tryptophan; Val, valine.
Paper: Harnessing the yeast Saccharomyces cerevisiae for the production of fungal secondary metabolites. Guokun Wang, et al. Essays Biochem. 2021 Jul;65(2):277-291. PMC8314005, F2
Pathway figure: Schematic biosynthetic pathway towards typical fungi-derived AA derivatives, terpenoids, and polyketides
